# ycbG regulon

Organism: Bacillus subtilis subsp. subtilis str. 168
Source: Abasy Atlas

Repressed targets (7):
- ycbJ (BSU02520), hypothetical protein: weak evidence
- ycbC (BSU02460), 5-dehydro-4-deoxyglucarate dehydratase: weak evidence
- garD (BSU02510), D-galactarate dehydratase: weak evidence
- gudD (BSU02490), glucarate dehydratase: weak evidence
- ycbG (BSU02500), GntR family transcriptional regulator: weak evidence
- ycbD (BSU02470), aldehyde dehydrogenase YcbD: weak evidence
- gudP (BSU02480), glucarate transporter: weak evidence

Regulator gene: BSU02500, transcriptional regulator (GntR family)
